Compound: 3-Oxo-3-ureidoisobutyrate
KEGG compound C20846

## Properties
* Formula: C5H8N2O4
* Exact mass: 160.0484
* Mol weight: 160.13

## Reactions
* 5-Methylbarbiturate + H2O <=> 3-Oxo-3-ureidoisobutyrate (R10777, EC 3.5.2.1)
* 3-Oxo-3-ureidoisobutyrate + H2O <=> Methylmalonate + Urea (R10778, EC 3.5.1.95)

## Pathways
* Pyrimidine metabolism (map00240)
* Metabolic pathways (map01100)

## Cross-references
* PubChem: 254741312
* ChEBI: 189756
